ICE2 (NMDA receptor regulated 2)
Signalling relations curated in SPIKE. Organism: Homo sapiens.

Upstream: ATM regulates (effect not stated) ICE2 by phosphorylation. Homolog of Mice gene Narg2 ID 93697 [Matsuoka 2007, PMID 17525332]